Organism: Escherichia coli K-12
Assembly: Heterotetramer

Components:
1. gyrA (DNA gyrase subunit A, UniProt P0AES4), 2 copies
2. ccdB (Toxin CcdB, UniProt P62554), 2 copies

PDB structures: 4ELY, 1x75
Evidence: physical interaction evidence used in manual assertion (ECO:0000353); intact:EBI-25647838
References: PMID 19647513

Complex: CcdB-poisoned gyrase complex
Complex Portal accession: CPX-5906

Prevents the formation of the GyrA-GyrB DNA Gyrase complex (CPX-2177) by both inhibiting free gyrase and stabilizing covalent gyrase:DNA intermediates in a conformation such that the gyrase A subunit is covalently closed to the cleaved DNA. This results in DNA strand breakage, inhibition of cell proliferation and cell death.

Gene Ontology: toxin activity (GO:0090729); negative regulation of DNA-dependent DNA replication (GO:2000104)